L-tryptophan biosynthesis in Pseudomonas aeruginosa (strain UCBPP-PA14)

Class: Amino-acid biosynthesis

Sub-pathway: L-tryptophan from chorismate
Step 2 of 5: Anthranilate phosphoribosyltransferase, gene trpD (PA14_08350), UniProt Q02TB6, EC 2.4.2.18
  N-(5-phospho-beta-D-ribosyl)anthranilate + diphosphate = 5-phospho-alpha-D-ribose 1-diphosphate + anthranilate [RHEA:11768]
  Cofactors: Mg(2+)
  Evidence for the pathway: by sequence model
Step 3 of 5: N-(5'-phosphoribosyl)anthranilate isomerase, gene trpF (PA14_23850), UniProt Q02PS6, EC 5.3.1.24
  N-(5-phospho-beta-D-ribosyl)anthranilate = 1-(2-carboxyphenylamino)-1-deoxy-D-ribulose 5-phosphate [RHEA:21540]
  Evidence for the pathway: by sequence model
Step 4 of 5: Indole-3-glycerol phosphate synthase, gene trpC (PA14_08360), UniProt Q02TB5, EC 4.1.1.48
  1-(2-carboxyphenylamino)-1-deoxy-D-ribulose 5-phosphate + H(+) = (1S,2R)-1-C-(indol-3-yl)glycerol 3-phosphate + CO2 + H2O [RHEA:23476]
  Evidence for the pathway: by sequence model
Step 5 of 5: Tryptophan synthase alpha chain, gene trpA (PA14_00440), UniProt Q02V45, EC 4.2.1.20
  (1S,2R)-1-C-(indol-3-yl)glycerol 3-phosphate + L-serine = D-glyceraldehyde 3-phosphate + L-tryptophan + H2O [RHEA:10532]
  Function: The alpha subunit is responsible for the aldol cleavage of indoleglycerol phosphate to indole and glyceraldehyde 3-phosphate.
  Evidence for the pathway: by sequence model
